Olfr1458 (MGI:MGI:3031292)
Organism: Mus musculus
Type: Gene Ontology causal activity model

Annotated activities:
- Or5b105 acts causally upstream of or within sensory perception of smell [PMID 14611657]
- Or5b105 acts causally upstream of or within G protein-coupled receptor signaling pathway [PMID 14611657]
- Or5b105 has olfactory receptor activity [PMID 14611657]
Other statements:
- Or5b105 (located in membrane) [PMID 14611657]